Complex: VEGFA-KDR-NRP2 complex
Species: Sus scrofa
Database: CORUM
Functions: enzyme linked receptor protein signaling pathway; angiogenesis; blood vessel development; vasculature development
Purification: protein cross-linking with a bifunctional re
Reference: PMID 11278319

Subunits (3):
- KDR (kinase insert domain receptor): Flk-1 type VEGF receptor
- NRP2 (neuropilin 2): Neuropilin 2
- VEGFA (vascular endothelial growth factor A): Vascular endothelial growth factor A
